Mlkl: innate immunity interactions
Curated in InnateDB. Organism: Mus musculus.

Ripk3 physically associates with Mlkl (physical association). coimmunoprecipitation, fibroblast, connective tissue, PMID 23612963